MNXR119242: monocyclic monoterpene ketone monooxygenase

Reaction: (3S)-3-isopropenyl-6-oxoheptanoate (MNXM4178) + NADP(+) (MNXM5) + H2O (WATER) = (1R,4S)-1-hydroxylimonen-2-one (MNXM734443) + O2 (MNXM735438) + NADPH (MNXM738702)
Mass and charge balanced.
Compounds:
- (3S)-3-isopropenyl-6-oxoheptanoate (MNXM4178; chebi:211), C10H15O3, charge -1, SMILES C=C(C)[C@@H](CCC(C)=O)CC(=O)[O-]
- NADP(+) (MNXM5; chebi:58349), C21H25N7O17P3, charge -3, SMILES NC(=O)C1=CC=C[N+]([C@@H]2O[C@H](COP(=O)([O-])OP(=O)([O-])OC[C@H]3O[C@@H](N4C=NC5=C4N=CN=C5N)[C@H](OP(=O)([O-])[O-])[C@@H]3O)[C@@H](O)[C@H]2O)=C1
- H2O (WATER; mnx:WATER), H2O, charge 0, SMILES [H]O[H]
- (1R,4S)-1-hydroxylimonen-2-one (MNXM734443; chebi:50245), C10H16O2, charge 0, SMILES C=C(C)[C@H]1CC[C@@](C)(O)C(=O)C1
- O2 (MNXM735438; chebi:15379), O2, charge 0, SMILES O=O
- NADPH (MNXM738702; chebi:57783), C21H26N7O17P3, charge -4, SMILES NC(=O)C1=CN([C@@H]2O[C@H](COP(=O)([O-])OP(=O)([O-])OC[C@H]3O[C@@H](N4C=NC5=C4N=CN=C5N)[C@H](OP(=O)([O-])[O-])[C@@H]3O)[C@@H](O)[C@H]2O)C=CC1
EC numbers: 1.14.13.105 (monocyclic monoterpene ketone monooxygenase)

The same reaction in each source database:
- MetaCyc RXN-15254: (1R,4S)-1-hydroxymenth-8-en-2-one + dioxygen + NADPH => (3S)-3-isopropenyl-6-oxoheptanoate + H2O + NADP+
- Rhea 55008: (1R,4S)-1-hydroxylimonen-2-one + NADPH + O2 = (3S)-3-isopropenyl-6-oxoheptanoate + NADP(+) + H2O
- ModelSEED rxn43615: NADPH + O2 + (1R,4S)-1-Hydroxy-2-oxolimonene = H2O + NADP + (3S)-3-Isopropenyl-6-oxoheptanoate
